Curated chemical-gene interactions, Comparative Toxicogenomics Database
Organism: Rattus norvegicus

The compound results in decreased expression of mRNA:
- Abcb11, Cyp8b1, Slc10a1 (PMID 28161596)

The compound results in decreased expression of protein:
- Abcb11, Cyp8b1, Slc10a1 (PMID 28161596)

The compound results in increased expression of mRNA:
- Abcc2, Abcc4, Cyp7a1 (PMID 28161596)

The compound results in increased expression of protein:
- Abcc2, Abcc4, Cyp7a1 (PMID 28161596)

Effects on cell and tissue processes:
- the compound results in decreased bile acid and bile salt transport, in Hepatocytes, Cells, Cultured (PMID 28161596)
- [the compound results in decreased bile acid and bile salt transport] which results in decreased export of and results in increased abundance of Glycochenodeoxycholic Acid, in Hepatocytes, Cells, Cultured (PMID 28161596)
- [the compound results in decreased bile acid and bile salt transport] which results in decreased export of and results in increased abundance of Glycochenodeoxycholic Acid, in Bile (PMID 28161596)
- [the compound results in decreased bile acid and bile salt transport] which results in decreased export of and results in increased abundance of Taurocholic Acid, in Hepatocytes, Cells, Cultured (PMID 28161596)
- [the compound results in decreased bile acid and bile salt transport] which results in decreased export of and results in increased abundance of Taurocholic Acid, in Bile (PMID 28161596)
- [the compound results in decreased bile acid and bile salt transport] which results in increased abundance of 5(6)-carboxy-2',7'-dichlorofluorescein, in Hepatocytes, Cells, Cultured (PMID 28161596)
- [the compound results in decreased bile acid and bile salt transport] which results in increased abundance of 5(6)-carboxy-2',7'-dichlorofluorescein, in Bile (PMID 28161596)
- the compound affects bile acid metabolic process, in Hepatocytes, Cells, Cultured (PMID 28161596)
- [the compound affects bile acid metabolic process] which results in increased abundance of Bile Acids and Salts, in Hepatocytes, Cells, Cultured (PMID 28161596)
- [Emodin co-treated with the compound co-treated with physcione] results in increased positive regulation of cell death, in Hepatocytes, Cells, Cultured (PMID 28161596)

Compound: chrysophanic acid (MeSH C027113)
